Reaction: H2 (MNXM1108018) + 4 an oxidized ferredoxin [iron-sulfur] cluster (MNXM178) + 4 H(+) (MNXM1) + 8 ADP (MNXM40333) + ethene (MNXM740127) + 8 phosphate (MNXM9) = acetylene (MNXM1108113) + 4 a reduced ferredoxin [iron-sulfur] cluster (MNXM169) + 8 ATP (MNXM3) + 8 H2O (WATER)
Mass and charge balanced.
Compounds:
- H2 (MNXM1108018; chebi:18276), H2, charge 0, SMILES [H][H]
- an oxidized ferredoxin [iron-sulfur] cluster (MNXM178; metacycM:Oxidized-ferredoxins), Fe2S2*8, charge 2, SMILES [*][*][Fe+3]1([*][*])[S-2][Fe+3]([*][*])([*][*])[S-2]1
- H(+) (MNXM1; mnx:PROTON), H, charge 1, SMILES [H+]
- ADP (MNXM40333; chebi:456216), C10H12N5O10P2, charge -3, SMILES NC1=NC=NC2=C1N=CN2[C@@H]1O[C@H](COP(=O)([O-])OP(=O)([O-])[O-])[C@@H](O)[C@H]1O
- ethene (MNXM740127; chebi:18153), C2H4, charge 0, SMILES C=C
- phosphate (MNXM9; chebi:43474), HO4P, charge -2, SMILES [H]OP(=O)([O-])[O-]
- acetylene (MNXM1108113; chebi:27518), C2H2, charge 0, SMILES C#C
- a reduced ferredoxin [iron-sulfur] cluster (MNXM169; metacycM:Reduced-ferredoxins), Fe2S2*8, charge 1, SMILES [*][*][Fe+2]1([*][*])[S-2][Fe+3]([*][*])([*][*])[S-2]1
- ATP (MNXM3; chebi:30616), C10H12N5O13P3, charge -4, SMILES NC1=NC=NC2=C1N=CN2[C@@H]1O[C@H](COP(=O)([O-])OP(=O)([O-])OP(=O)([O-])[O-])[C@@H](O)[C@H]1O
- H2O (WATER; mnx:WATER), H2O, charge 0, SMILES [H]O[H]

The same reaction in each source database:
- MetaCyc: 4 a reduced ferredoxin [iron-sulfur] cluster + acetylene + 8 ATP + 8 H2O => 4 an oxidized ferredoxin [iron-sulfur] cluster + H2 + ethene + 8 ADP + 8 phosphate + 4 H+

Names: nitrogenase
EC numbers: 1.18.6.1 (nitrogenase)
Source identifiers: MetaCyc RXN-20190
MetaNetX MNXR164650
